Reaction: H2O + O-1-Alk-1-enyl-2-acyl-sn-glycero-3-phosphoethanolamine <-> Ethanolamine phosphate + 1-Alkenyl-2-acylglycerol (SABIO-RK)
Pathways: Ether lipid metabolism; Metabolic pathways
KEGG Reaction: R07381